# NPBWR1
Organism: Homo sapiens
Protein name: Neuropeptides B/W receptor type 1

Ligands in cell-cell communication lists:
1. NPB (Neuropeptide B): listed by Baccin 2019 (via LIANA), CellChatDB (via LIANA), CellChatDB v2, CellPhoneDB (via LIANA), CellPhoneDB v5, CellTalkDB, ConnectomeDB2025, Guide to Pharmacology (via LIANA), HPMR (via LIANA), LIANA consensus, LRdb, NicheNet v1, NicheNet v2, OmniPath ligrecextra, Pavlicev 2017, Ramilowski 2015, connectomeDB2020, iTALK; NPW-B signalling; secreted signaling; KEGG: hsa04080; Signaling by Neuropeptide precursor; ligand-receptor; secreted ligand; literature supported; stimulation; PMID 12401809, 12118011
2. NPW (Neuropeptide W): listed by CellChatDB (via LIANA), CellChatDB v2, CellPhoneDB (via LIANA), CellPhoneDB v5, CellTalkDB, ConnectomeDB2025, Guide to Pharmacology (via LIANA), LIANA consensus, LRdb, NicheNet v1, NicheNet v2, OmniPath ligrecextra, Pavlicev 2017, Ramilowski 2015, connectomeDB2020, iTALK; NPW-B signalling; secreted signaling; KEGG: hsa04080; Signaling by Neuropeptide precursor; ligand-receptor; secreted ligand; literature supported; stimulation; PMID 12130646, 12401809
3. AGT (Angiotensinogen): listed by NicheNet v1; predicted
4. ANXA1 (Annexin A1): listed by NicheNet v1; predicted
5. APLN (Apelin): listed by NicheNet v1; predicted
6. APP (Amyloid-beta precursor protein): listed by NicheNet v1; predicted
7. C3 (Complement C3): listed by NicheNet v1; predicted
8. C5 (Complement C5): listed by NicheNet v1; predicted
9. CCL19 (C-C motif chemokine 19): listed by NicheNet v1; predicted
10. CCL20 (C-C motif chemokine 20): listed by NicheNet v1; predicted
11. CCL21 (C-C motif chemokine 21): listed by NicheNet v1; predicted
12. CCL25 (C-C motif chemokine 25): listed by NicheNet v1; predicted
13. CCL27 (C-C motif chemokine 27): listed by NicheNet v1; predicted
14. CCL28 (C-C motif chemokine 28): listed by NicheNet v1; predicted
15. CCL5 (C-C motif chemokine 5): listed by NicheNet v1; predicted
16. CORT (Cortistatin): listed by NicheNet v1; predicted
17. CXCL10 (C-X-C motif chemokine 10): listed by NicheNet v1; predicted
18. CXCL11 (C-X-C motif chemokine 11): listed by NicheNet v1; predicted
19. CXCL12 (Stromal cell-derived factor 1): listed by NicheNet v1; predicted
20. CXCL13 (C-X-C motif chemokine 13): listed by NicheNet v1; predicted
21. CXCL16 (C-X-C motif chemokine 16): listed by NicheNet v1; predicted
22. CXCL2 (C-X-C motif chemokine 2): listed by NicheNet v1; predicted
23. CXCL3 (C-X-C motif chemokine 3): listed by NicheNet v1; predicted
24. CXCL5 (C-X-C motif chemokine 5): listed by NicheNet v1; predicted
25. CXCL6 (C-X-C motif chemokine 6): listed by NicheNet v1; predicted
26. CXCL9 (C-X-C motif chemokine 9): listed by NicheNet v1; predicted
27. GAL (Galanin peptides): listed by NicheNet v1; predicted
28. HEBP1 (Heme-binding protein 1): listed by NicheNet v1; predicted
29. INSL5 (Insulin-like peptide INSL5): listed by NicheNet v1; predicted
30. KNG1 (Kininogen-1): listed by NicheNet v1; predicted
31. NMS (Neuromedin-S): listed by NicheNet v1; predicted
32. NMU (Neuromedin-U): listed by NicheNet v1; predicted
33. NPY (Pro-neuropeptide Y): listed by NicheNet v1; predicted
34. PDYN (Proenkephalin-B): listed by NicheNet v1; predicted
35. PENK (Proenkephalin-A): listed by NicheNet v1; predicted
36. PF4 (Platelet factor 4): listed by NicheNet v1; predicted
37. PMCH (Pro-MCH): listed by NicheNet v1; predicted
38. PNOC (Prepronociceptin): listed by NicheNet v1; predicted
39. POMC (Pro-opiomelanocortin): listed by NicheNet v1; predicted
40. PPBP (Platelet basic protein): listed by NicheNet v1; predicted
41. PPY (Pancreatic polypeptide prohormone): listed by NicheNet v1; predicted
42. PYY (Peptide YY): listed by NicheNet v1; predicted
43. RLN3 (Relaxin-3): listed by NicheNet v1; predicted
44. SAA1 (Serum amyloid A-1 protein): listed by NicheNet v1; predicted
45. SST (Somatostatin): listed by NicheNet v1; predicted